DUMP biosynthesis in Corynebacterium glutamicum (strain R)

Class: Pyrimidine metabolism

Sub-pathway: dUMP from dCTP
Step 1 of 1: dCTP deaminase, dUMP-forming, gene dcd (cgR_2737), UniProt A4QHN8, EC 3.5.4.30
  dCTP + 2 H2O = dUMP + NH4(+) + diphosphate [RHEA:19205]
  Evidence for the pathway: by sequence model

Sub-pathway: dUMP from dCTP (dUTP route)
Step 2 of 2: Deoxyuridine 5'-triphosphate nucleotidohydrolase, gene dut (cgR_1734), UniProt A4QER2, EC 3.6.1.23
  dUTP + H2O = dUMP + diphosphate + H(+) [RHEA:10248]
  Cofactors: Mg(2+)
  Function: This enzyme is involved in nucleotide metabolism: it produces dUMP, the immediate precursor of thymidine nucleotides and it decreases the intracellular concentration of dUTP so that uracil cannot be incorporated into DNA.
  Evidence for the pathway: by sequence model
